Manganese (II) sulfate monohydrate (cpd30681) in ModelSEED biochemistry

Synonyms: Manganese sulfate monohydrate; MnSO4-H2O; MnSO4.H2O; manganese sulfate hydrate; manganese(2+) sulfate monohydrate; manganese(II) sulfate monohydrate; manganous sulfate monohydrate

MetaCyc CPD-22902

Formed in:
- Manganese (II) sulfate monohydrate [inside] <=> Manganese (II) sulfate monohydrate [outside] (rxn39131)